Regulon: cg0877 regulon
Species: Corynebacterium glutamicum ATCC 13032
Database: Abasy Atlas

Repressed targets (1):
- sigH (cg0876), RNA polymerase sigma factor RpoE: weak evidence
